MNXR134938: 9-methyl-trans-dec-2-enoyl-ACP:NAD+ oxidoreductase (A-specific)

Reaction: NADH + 9-methyl-trans-dec-2-enoyl-ACP = 9-methyl-decanoyl-ACP + NAD(+)
Not balanced or not checked.
Compounds:
- NADH (MNXM10; chebi:57945), C21H27N7O14P2, charge -2, SMILES NC(=O)C1=CN([C@@H]2O[C@H](COP(=O)([O-])OP(=O)([O-])OC[C@H]3O[C@@H](N4C=NC5=C4N=CN=C5N)[C@H](O)[C@@H]3O)[C@@H](O)[C@H]2O)C=CC1
- 9-methyl-trans-dec-2-enoyl-ACP (MNXM8226; seedM:cpd11531)
- 9-methyl-decanoyl-ACP (MNXM8225; seedM:cpd11532)
- NAD(+) (MNXM8; chebi:57540), C21H26N7O14P2, charge -1, SMILES NC(=O)C1=CC=C[N+]([C@@H]2O[C@H](COP(=O)([O-])OP(=O)([O-])OC[C@H]3O[C@@H](N4C=NC5=C4N=CN=C5N)[C@H](O)[C@@H]3O)[C@@H](O)[C@H]2O)=C1
EC numbers: 1.3.1.0

The same reaction in each source database:
- ModelSEED rxn05441 (9-methyl-trans-dec-2-enoyl-ACP:NAD+ oxidoreductase (A-specific)): NADH + H+ + 9-methyl-trans-dec-2-enoyl-ACP = NAD + 9-methyl-decanoyl-ACP
